Schematic presentation of gene network implicated in TLR signaling pathway
A Bioinformatics Approach to Prioritize Single Nucleotide Polymorphisms in TLRs Signaling Pathway Genes. Behnam Alipoor, et al. Int J Mol Cell Med. 2016 Spring;5(2):65-79. PMC4947211, Fig. 1

Schematic presentation of gene network implicated in TLR signaling pathway. Direction of signal transduction is exhibited by arrows.

Candidate Homo sapiens genes, from OCR of the figure and alias matching: TLR1, MYD88, TLR2, TAB1, IRAK4, 100187907, TAB2, TRAF6, TLR4, IRAK1, IRF7, TLR9, TLR3, TRAF3, IRF3, TBK1
